# Ach (made or released through degradation)
Organism: Homo sapiens

Receptors in cell-cell communication lists:
1. ACHE (Acetylcholinesterase): listed by NeuronChatDB; Neurotransmitter